Glycolysis / Gluconeogenesis; rn00030 Pentose phosphate pathway; rn00051 Fructose and mannose metabolism; rn01100 Metabolic pathways; rn01110 Biosynthesis of secondary metabolites; rn01120 Microbial metabolism in diverse environments; rn01200 Carbon metabolism; rn01230 Biosynthesis of amino acids in Acinetobacter baumannii ATCC 19606 = CIP 70.34 = JCM 6841
Subsystem of Curated model of A. baumannii ATCC 19606 (BioModels MODEL2406250008), a genome-scale metabolic model of Acinetobacter baumannii ATCC 19606 = CIP 70.34 = JCM 6841. It holds 1 reaction and 1 gene.

1. beta-D-fructose-1,6-bisphosphate D-glyceraldehyde-3-phosphate-lyase (glycerone-phosphate-forming) (R01070), EC 4.1.2.13
   beta-D-Fructose 1,6-bisphosphate <=> D-Glyceraldehyde 3-phosphate + Glycerone phosphate  (cytoplasm)
   Genes: PROKKA_03112